chelex
Homo sapiens, Comparative Toxicogenomics Database, MeSH C006960

Interactions in context:
- chelex inhibits the reaction [Particulate Matter results in decreased expression of CDH1 protein] (PMID 39189708)
- chelex inhibits the reaction [Particulate Matter results in increased secretion of IL25 protein] (PMID 39189708)
- chelex inhibits the reaction [Particulate Matter results in decreased expression of OCLN protein] (PMID 39189708)
- chelex inhibits the reaction [Particulate Matter results in increased secretion of TGFB1 protein] (PMID 39189708)
- chelex inhibits the reaction [Particulate Matter results in decreased expression of TJP1 protein] (PMID 39189708)
- chelex inhibits the reaction [Particulate Matter results in increased secretion of TNF protein] (PMID 39189708)
- chelex inhibits the reaction [Particulate Matter results in increased secretion of TSLP protein] (PMID 39189708)
